A0A0R4J0X6
Organism: Mus musculus

Receptors in cell-cell communication lists:
1. Ackr2 (Atypical chemokine receptor 2): listed by OmniPath ligrecextra; PMID 10725696, 10725697, 11821900
2. Adra2a (Alpha-2A adrenergic receptor): listed by OmniPath ligrecextra; PMID 32196115
3. Ccr10 (C-C chemokine receptor type 10): listed by OmniPath ligrecextra; stimulation; PMID 10725697, 11821900, 12718728, 22633458, 10781587, 10725696
4. Ccr2 (C-C chemokine receptor type 2): listed by OmniPath ligrecextra; stimulation
5. Ccr3 (Probable C-C chemokine receptor type 3): listed by OmniPath ligrecextra; stimulation
6. G5E8D5: listed by OmniPath ligrecextra; PMID 32196115
7. Mtnr1a (Melatonin receptor type 1A): listed by OmniPath ligrecextra; PMID 32196115